Cadps (MGI:MGI:1350922)
Organism: Mus musculus
Type: Gene Ontology causal activity model

Annotated activities:
- Cadps acts causally upstream of or within synaptic vesicle priming (occurs in hippocampus; occurs in CNS neuron (sensu Vertebrata)) [PMID 21040848]
- Cadps acts causally upstream of or within vesicle organization (occurs in adrenal medulla chromaffin cell; occurs in adrenal gland) [PMID 15820695]
- Cadps acts causally upstream of or within catecholamine secretion (occurs in adrenal medulla chromaffin cell; occurs in adrenal gland) [PMID 15820695]
- Cadps acts causally upstream of or within not exocytosis (occurs in adrenal medulla chromaffin cell) [PMID 15820695]
- Cadps has protein binding; input Dmd [PMID 12659812]
Other statements:
- Cadps (located in cytoplasmic vesicle (part of adrenal medulla chromaffin cell; part of adrenal gland)) [PMID 15820695]